Reaction: 1-Phosphatidyl-1D-myo-inositol 3-phosphate <-> Phosphatidylinositol-3,4,5-trisphosphate (SABIO-RK)